MIBiG BGC0000474: microcyclamide

Organism: Microcystis aeruginosa PCC 7806 (NCBI taxon 267872)
Biosynthetic class: ribosomal, RiPP (RiPP type Cyanobactin; peptidases mcaG, mcaA)
Locus: AM931579.1
Annotation: completeness complete, quality questionable.

Compounds
- microcyclamide: C26H30N8O4S2, 582.1831 Da; SMILES CC[C@H](C)[C@H]1C2=NC(=CS2)C(=O)N[C@H](C3=NC(=CS3)C(=O)N[C@H](C4=NC(=C(O4)C)C(=O)N1)C)CC5=CN=CN5C; database ids pubchem:10555282

Genes, in cluster order
- mcaA (CAP64335.1): subtilisin-like protein. predicted role: biosynthetic; domains Peptidase_S8, cyanobactin_synth
- mcaB (CAP64336.1): putative microcyclamide biosynthesis protein
- mcaC (CAP64337.1): putative microcyclamide biosynthesis protein
- mcaD (CAP64338.1): adenylation/heterocyclization protein. predicted role: biosynthetic, additional; domains Cyanobactin_D_RRE, NHLP_CD_RRE, Goadsporin_CD_RRE, YcaO, TIGR03604
- mcaE (CAP64339.1): microcyclamide precursor protein. predicted role: biosynthetic; domains TIGR03678, cyanobactin_precursor
- mcaF (CAP74572.1): putative microcyclamide biosynthesis protein
- CAP64340.1: hypothetical protein
- CAP64341.1: hypothetical protein
- mcaG (CAP64342.1): thiazoline oxidase/subtilisin-like protease. predicted role: biosynthetic; domains PF00881, Peptidase_S8, cyanobactin_synth

References: PMID 18245249